EC 1.7.2.4: nitrous-oxide reductase (BRENDA) (part 1 of 3)
Reaction: nitrogen + H2O + 2 ferricytochrome c = Nitrous oxide + 2 ferrocytochrome c + 2 H+
Class: Oxidoreductases > Acting on other nitrogenous compounds as donors > With a cytochrome as acceptor
Synonyms: HdN2OR, McoP, multicopper oxidase, N(2)OR, N2O reductase, N2OR, nitrous oxide reductase, NosZ
KEGG pathways: Microbial metabolism in diverse environments; Nitrogen metabolism
MetaCyc pathways: nitrate reduction I (denitrification); nitrate reduction VII (denitrification); nitrifier denitrification

Protein in Paracoccus denitrificans: studied in [Haltia 2003, Snyder 1987, Wunsch 2005, Qu 2016]; NCIB 8944 [Kucera 1984]; ATCC 19367 [Snyder 1984, Kristjansson 1981, Kristjansson 1980]; nosZ (Q51705) [Mattila 2005, Savelieff 2008, Ertem 2012, Carreira 2017, Pauleta 2020]
Natural substrates and products in Paracoccus denitrificans: nitrous oxide + reduced acceptor -> nitrogen + H2O + acceptor [Haltia 2003, Snyder 1987, Kucera 1984, Snyder 1984, Kristjansson 1981, Kristjansson 1980]; N2O + reduced acceptor -> N2 + H2O + acceptor [Mattila 2005]; nitrous oxide + 2 reduced cytochrome c -> nitrogen + H2O + 2 cytochrome c [Qu 2016]; nitrous oxide + 2 ferrocytochrome c + 2 H+ -> nitrogen + H2O + 2 ferricytochrome c [Carreira 2017, Pauleta 2020]
Substrates and products in Paracoccus denitrificans: nitrogen + H2O + acceptor -> nitrous oxide + reduced acceptor [Haltia 2003]; nitrous oxide + reduced acceptor -> nitrogen + H2O + acceptor (a mixture of N,N,N',N'-tetramethyl-p-phenylenediamine and ascorbate as electron donor) [Kucera 1984]; nitrous oxide + reduced acceptor -> nitrogen + H2O + acceptor (photochemically-reduced benzyl viologen as electron donor) [Snyder 1984, Kristjansson 1981, Kristjansson 1980]; nitrous oxide + reduced acceptor -> nitrogen + H2O + acceptor (methyl viologen as electron donor) [Kristjansson 1981]; nitrous oxide + reduced benzyl viologen + H+ <=> nitrogen + H2O + oxidized benzyl viologen [Kristjansson 1980]; nitrous oxide + reduced methyl viologen + H+ <=> nitrogen + H2O + oxidized methyl viologen [Kristjansson 1980]; N2O + reduced cytochrome c550 -> N2 + H2O + cytochrome c550 [Mattila 2005]; N2O + reduced pseudoazurin -> N2 + H2O + pseudoazurin [Mattila 2005]; N2O + reduced acceptor -> N2 + H2O + acceptor [Wunsch 2005]; determination of detailed gas kinetics and transcription patterns from batch culture experiments with Paracoccus denitrificans, allowing in vivo estimation of electron flow to O2 and N2O under various O2 regimes [Qu 2016]
Cofactors in Paracoccus denitrificans: cupredoxin (a copper enzyme with cupredoxin containing blue T1 copper and red T2 copper. Blue and red copper centers form initially before they are pH-dependently transformed into purple CuA center, lower pH resulting in fewer trapped T1 and T2 coppers and faster transition. Structure overview) [Savelieff 2008]; cytochrome c [Qu 2016]
Metals and ions in Paracoccus denitrificans: Ca2+ (two calcium sites located at the intermonomeric surface) [Haltia 2003]; Cu (one dinuclear centre CuA and a copper cluster CuZ in which four copper ions are litigated by seven histidine imidazoles and a bridging inorganic sufide) [Haltia 2003]; Cu (4.0 atoms per subunit) [Snyder 1987]; Cu [Snyder 1984]; copper (N2OR contains two copper centers, CuA, a binuclear mixed-valence center and CuZ, a tetranuclear sulfide-bridged copper cluster) [Mattila 2005]; Cu2+ (a copper enzyme with cupredoxin containing blue T1 copper and red T2 copper. Blue and red copper centers form initially before they are pH-dependently transformed into purple CuA center, lower pH resulting in fewer trapped T1 and T2 coppers and faster transition) [Savelieff 2008]; Cu2+ (bound in a Cu centre, dependent on. The state of Cuz in extracted N2OR depends on the conditions during purification. Anoxic purification yields the purple, active form of the enzyme, whereas oxic conditions results in a blue form of N2OR with a redox inert Cuz centre, Cuz*. The blue form of N2OR is catalytically inactive, but may be reactivated in vitro by a strong reductant such as reduced methyl viologen) [Qu 2016]; Cu2+ (the multicopper enzyme contains a CuA and a tetranuclear copper sulfide-bridged CuZ center) [Carreira 2017]; Cu2+ (the enzyme contains a tetranuclear copper-sulfide center consisting of the binuclear mixed-valent CuA center that acts as the electron transferring center, and the catalytic center, CuZ) [Pauleta 2020]
Inhibitors (-) in Paracoccus denitrificans: 2-mercaptoethanol (53% after 30 min at 0.5 mM) [Snyder 1987]; EDTA (11% at 0.5 mM after 30 min) [Snyder 1987]; EGTA (36% at 0.5 mM after 30 min) [Snyder 1987]; O2 (inactivation with O2 is largely reversible by exposure to benzyl viologen cation radical at room temperature for several hours) [Snyder 1984]; Acetylene [Kristjansson 1981, Kristjansson 1980]; methylisonitrile [Kristjansson 1981]; O2 (50% inactivation after 30 min, 80% regained activity after incubation with reduced benzyl viologen) [Kristjansson 1981]; CO [Kristjansson 1980]; KCN [Kristjansson 1980]; NaN3 [Kristjansson 1980]; O2 (N2OR being more sensitive to O2 than the other N-oxide reductases. The enzyme's apparent inactivation by O2 may be due to changes in the redox state of the unique Cuz-centre found in N2OR) [Qu 2016]
Ki in Paracoccus denitrificans: 0.000045 mM for KCN (non competitive) [Kristjansson 1980]; 0.00035 mM for NaN3 (non competitive) [Kristjansson 1980]; 0.0035 mM for CO (non competitive) [Kristjansson 1980]; 0.028 mM for Acetylene (non competitive) [Kristjansson 1980]
KM in Paracoccus denitrificans: 0.007 mM for N2O [Snyder 1987]; 0.0009 mM for reduced benzyl viologen [Kristjansson 1980]; 0.00095 mM for reduced methyl viologen [Kristjansson 1980]; 0.005 mM for N2O [Kristjansson 1980]
Specific activity in Paracoccus denitrificans: 122 µmol/min/mg (anaerobic form) [Snyder 1987]; 30 µmol/min/mg [Kristjansson 1981]; 1.97 µmol/min/mg (wild type enzyme) [Wunsch 2005]; 3.52 µmol/min/mg (single mutant nirX) [Wunsch 2005]; 3.63 µmol/min/mg (double mutant nosXnirX) [Wunsch 2005]
Function in Paracoccus denitrificans: physiological function (transcriptional and metabolic regulation of denitrification in Paracoccus denitrificans allows low but significant activity of nitrous oxide reductase under oxic conditions) [Qu 2016]; metabolism (the enzyme catalyses the last step of denitrification) [Carreira 2017]
Expression in Paracoccus denitrificans: up-regulated (aerobically raised cells of Paracoccus denitrificans induce transcription of nosZ immediately after being transferred to intermediate O2 concentration (7 vol% O2 in headspace) in the presence of NO3- resulting in increased catalytically active enzyme levels) [Qu 2016]
Localisation in Paracoccus denitrificans: periplasm [Mattila 2005]
Source tissue in Paracoccus denitrificans: gene nosZ, transcription of nosZ takes place concomitantly with that of narG under suboxic conditions. Catalytically functional N2OR is synthesized and active in aerobically raised cells transferred to vials with 7 vol% O2 in headspace, but N2O reduction rates are 10 times higher when anaerobic precultures are subjected to the same conditions. Upon oxygen exposure, there is an incomplete and transient inactivation of N2OR that can be ascribed to its lower ability to compete for electrons compared with terminal oxidases [Qu 2016]
Variants in Paracoccus denitrificans: strains with a nosXnirX double mutation or nirX single mutation show loss of N2O respiration [Wunsch 2005]
Subunits in Paracoccus denitrificans: homodimer (2 * ?, each monomer is composed of two domains, a C-terminal cupredoxin domain carrying a dinuclear electron entry site CuA, an N-terminal seven-bladed propeller domain with the active center CuZ) [Haltia 2003]; homodimer (2 * 70000, SDS-PAGE) [Snyder 1987]
Molecular weight in Paracoccus denitrificans: 70000 Da (2 * 70000, SDS-PAGE) [Snyder 1987]; 144000 Da (gel filtration) [Snyder 1987]; 89000 Da (gel filtration) [Snyder 1984]; 85000 Da (gel filtration) [Kristjansson 1981]
pH optimum in Paracoccus denitrificans: 8 (in presence of N,N,N',N'-tetramethyl-p-phenylenediamine and ascorbate) [Kucera 1984]; 8 [Kristjansson 1981]
pH range in Paracoccus denitrificans: 6-9.2 (half maximum activity values at pH 6 and pH 9.2) [Kristjansson 1981]
Stability in Paracoccus denitrificans: turnover dependent activation, nitrite and fluoride accelerate this process [Snyder 1987]
Oxidation stability in Paracoccus denitrificans: N2OR being more sensitive to O2 than the other N-oxide reductases. The enzyme's apparent inactivation by O2 may be due to changes in the redox state of the unique Cuz-centre found in N2OR [Qu 2016]
Crystal structure in Paracoccus denitrificans: 1.6 A resolution [Haltia 2003]; building of two models of the active site reveals two distinct mechanisms. In the first model, N2O binds to the fully reduced tetranuclear Cu4S core in a bent my-(1,3)-O,N bridging fashion between the CuI and CuIV centres and subsequently extrudes N2 while generating the corresponding bridged my-oxo species. In the second model, substrate N2O binds loosely to one of the coppers of the tetranuclear Cu4S core in a terminal fashion, i.e., using only the oxygen atom. Loss of N2 generates the same my-oxo copper core. The free energies of activation predicted for these two alternative pathways are close to one another and do not provide decisive support for one over the other [Ertem 2012]
Cloning in Paracoccus denitrificans: expression as metal-free apo protein [Savelieff 2008]; gene nosZ, transcription of nosZ takes place concomitantly with that of narG under suboxic conditions. Catalytically functional N2OR is synthesized and active in aerobically raised cells transferred to vials with 7 vol% O2 in headspace, but N2O reduction rates are 10 times higher when anaerobic precultures are subjected to the same conditions. Upon oxygen exposure, there is an incomplete and transient inactivation of N2OR that can be ascribed to its lower ability to compete for electrons compared with terminal oxidases, quantitative real-time PCR enzyme expression analysis [Qu 2016]
Purification in Paracoccus denitrificans: purification under anaerobic conditions [Snyder 1987]; partial purification under anaerobic conditions [Kristjansson 1981]; HiTrap Q Sepharose anion exchange chromatography [Wunsch 2005]; recombinant metal-free apo protein [Savelieff 2008]
Names used in Paracoccus denitrificans: N2OR [Mattila 2005, Wunsch 2005, Savelieff 2008, Qu 2016, Pauleta 2020]; N2O reductase [Wunsch 2005, Carreira 2017]; NosZ [Wunsch 2005, Ertem 2012, Qu 2016, Pauleta 2020]; nitrous oxide reductase [Savelieff 2008, Qu 2016, Carreira 2017, Pauleta 2020]

Protein in Achromobacter cycloclastes: ATCC 21921 [Hulse 1990]; studied in [Chan 2004, Taubner 2006]; strain ATCC 21921 [Henry 2006]; nosZ (P94127) [Paraskevopoulos 2006, Fujita 2007a, Ghosh 2007, Fujita 2007b, Fujita 2012]
Natural substrates and products in Achromobacter cycloclastes: nitrous oxide + reduced acceptor -> nitrogen + H2O + acceptor [Hulse 1990]; N2O + reduced acceptor -> N2 + H2O + acceptor [Chan 2004]; nitrogen + H2O + acceptor -> nitrous oxide + reduced acceptor [Fujita 2007a]; nitrous oxide + reduced methyl viologen -> nitrogen + H2O + methyl viologen [Fujita 2007b]; N2O + reduced pseudoazurin -> N2 + oxidized pseudoazurin (blue copper electron-transfer protein pseudoazurin is capable of mediating electron transfer to the nitrous oxide reductase. Pseudoazurin binds near copper site CuA, with parameters consistent with the formation of a transient, weakly-bound complex. Pseudoazurin a strong candidate for the physiological electron donor to th enzyme) [Fujita 2012]
Substrates and products in Achromobacter cycloclastes: nitrous oxide + reduced acceptor -> nitrogen + H2O + acceptor (methyl viologen as electron donor) [Hulse 1990]; N2O + reduced benzyl viologen -> N2 + H2O + benzyl viologen [Chan 2004]; N2O + reduced methyl viologen -> N2 + H2O + methyl viologen [Chan 2004]; N2O + reduced acceptor -> N2 + H2O + acceptor [Henry 2006, Paraskevopoulos 2006]; nitrogen + H2O + acceptor -> nitrous oxide + reduced acceptor (under some conditions, electron transfer may be rate limiting in N2O reduction. The transition state is stabilized by H-bonding interactions between the active site and an N2O-derived intermediate bound to the catalytic CuZ cluster) [Fujita 2007a]; N2O + reduced benzyl viologen -> N2 + oxidized benzyl viologen [Fujita 2012]
Metals and ions in Achromobacter cycloclastes: Cu (4 atoms per subunit) [Hulse 1990]; copper (the fully reduced all-Cu(I) state of CuZ is the catalytically relevant redox state of N2OR) [Chan 2004]; Cu (Cu is bound by apo NosL, a coexpressed protein which is necessary for the assembling process of nitrous oxide reductase) [Taubner 2006]; Cu (mu4-sulfide-bridged tetranuclear CuZ cluster) [Paraskevopoulos 2006]; Cu2+ (a copper enzyme, conformational changes of the CuA center may affect electron transfer from the physiological electron donor and the electron-transfer rate from CuA to CuZ, overview) [Fujita 2007a]; Cu2+ (a copper enzyme, two copper centers, CuA and CuB, per monomer, binding structure, detailed analysis of the pH effect at the CuZ site, e.g. using spectroscopic and computational methods, overview) [Ghosh 2007]; Cu2+ (the enzyme contains average 4.5 Cu and 1.2 S per monomer) [Fujita 2007b]
Inhibitors (-) in Achromobacter cycloclastes: S2O42- (irreversible formation of inactive blue form of the enzyme) [Hulse 1990]; sodium iodide (0.2 M) [Paraskevopoulos 2006]
KM in Achromobacter cycloclastes: steady-state kinetics, overview [Fujita 2007a]; steady-state kinetics [Fujita 2007b]; 0.0138 mM for reduced benzyl viologen (pH 7.1, temperature not specified in the publication) [Fujita 2012]; 0.0191 mM for N2O (pH 7.1, temperature not specified in the publication) [Fujita 2012]; 0.0288 mM for reduced pseudoazurin (pH 7.1, temperature not specified in the publication) [Fujita 2012]
kcat in Achromobacter cycloclastes: 89.3 s-1 for reduced pseudoazurin (pH 7.1, temperature not specified in the publication) [Fujita 2012]; 162.9 s-1 for reduced benzyl viologen (pH 7.1, temperature not specified in the publication) [Fujita 2012]
Specific activity in Achromobacter cycloclastes: 61.7 µmol/min/mg (after preincubation in 2 mM reduced benzyl viologen) [Chan 2004]; 1.1 µmol/min/mg (assayed in the standard dithionite methyl viologen assay) [Paraskevopoulos 2006]; 145.6 µmol/min/mg [Fujita 2007a]; 124 µmol/min/mg (purified enzyme, pH 8.0, 25°C) [Fujita 2007b]
Subunits in Achromobacter cycloclastes: monomer (1 * 72000, SDS-PAGE) [Hulse 1990]; homodimer (x-ray crystallography) [Paraskevopoulos 2006]; perturbations of the protein conformation induced by pH variations, although the principal secondary structure elements are largely unaltered [Fujita 2007b]
Molecular weight in Achromobacter cycloclastes: 72000 Da (1 * 72000, SDS-PAGE) [Hulse 1990]
pH optimum in Achromobacter cycloclastes: 7.9 [Fujita 2007a]; 7.1-8 (assay at) [Fujita 2007b]
pH range in Achromobacter cycloclastes: 5.7-9.4 (pH profile with two maxima, high complexity of pH dependence, overview) [Fujita 2007a]; 5.7-10.6 (perturbations of the protein conformation induced by pH variations, although the principal secondary structure elements are largely unaltered) [Fujita 2007b]
Temperature optimum in Achromobacter cycloclastes: 25 °C (assay at) [Ghosh 2007, Fujita 2007b]
Crystal structure in Achromobacter cycloclastes: hanging drop vapour diffusion method [Paraskevopoulos 2006]
Cloning in Achromobacter cycloclastes: expressed in Escherichia coli [Taubner 2006]; the gene encoding the enzyme in the nos cluster is cloned from a genomic library [Fujita 2007b]
Purification in Achromobacter cycloclastes: DEAE-FF ion exchange chromatography and Resource Q column chromatography [Taubner 2006]; DEAE cellulose column chromatography, hydroxyapatite column chromatography, Mono Q10 anion-exchange column chromatography, and Sephadex S-200 gel filtration [Paraskevopoulos 2006]; anaerobical purification of N2OR under an Ar atmosphere by three different steps of anion exchange chromatography, followed by cytochrome c affinity chromatography and ultrafiltration [Fujita 2007b]
Names used in Achromobacter cycloclastes: N2OR [Chan 2004, Taubner 2006, Paraskevopoulos 2006, Fujita 2007a, Ghosh 2007, Fujita 2007b]; N2O reductase [Henry 2006, Paraskevopoulos 2006, Fujita 2007a, Ghosh 2007]; NosZ [Henry 2006, Fujita 2012]; nitrous oxide reductase [Taubner 2006, Ghosh 2007, Fujita 2007b]

Protein in Paracoccus pantotrophus: formerly Thiosphaera pantotropha [Rasmussen 2002]; studied in [Rasmussen 2000, Rasmussen 2005, Bingham 2007, Johnston 2015]; LMD 82.5; formerly Thiosphaera pantotropha [Berks 1993]
Natural substrates and products in Paracoccus pantotrophus: nitrous oxide + reduced acceptor -> nitrogen + H2O + acceptor [Rasmussen 2002, Rasmussen 2000, Berks 1993]
Substrates and products in Paracoccus pantotrophus: nitrous oxide + reduced acceptor -> nitrogen + H2O + acceptor (methyl viologen as electron donor, activity after incubation with ferricyanide, ascorbate or dithionite) [Rasmussen 2002]; nitrous oxide + reduced acceptor -> nitrogen + H2O + acceptor (dithionite-reduced methyl viologen as electron donor) [Berks 1993]; N2O + reduced acceptor -> N2 + H2O + acceptor [Rasmussen 2005]; N2O + reduced cytochrome c -> N2 + H2O + cytochrome c [Rasmussen 2005]; N2O + reduced methyl viologen -> N2 + H2O + methyl viologen [Rasmussen 2005]
Metals and ions in Paracoccus pantotrophus: Cu (one dinuclear centre CuA and a copper cluster CuZ in which four copper ions are litigated by seven histidine imidazoles and a bridging inorganic sufide) [Rasmussen 2002]; Cu (CuA can exist in two oxidation forms [Cu1.5+ - Cu1.5+] and [Cu1+ - Cu1+]) [Rasmussen 2002]; Cu (wild-type 10.5 atoms per protein dimer) [Rasmussen 2000]; Cu (wild-type 7.2 atoms per protein dimer) [Berks 1993]; Cu (N2OR contains two metal centers: a binuclear copper center, CuA, that serves to receive electrons from soluble donors, and a tetranuclear copper-sulfide center, CuZ, at the active site.) [Rasmussen 2005]; Cu2+ (the copper enzyme contains an unusual mixed valence copper, Cu(I)/Cu(II), dimer centre, the primary paramagnetic species is the CuA, the catalytic CuZ centre being primarily in a diamagnetic oxidized form. Coherent Raman detected electron spin resonance spectroscopy structure analysis of the CuA site in nitrous oxide reductase, overview) [Bingham 2007]; copper (dependent on. The enzyme nitrous oxide reductase contains two copper sites: a binuclear site known as CuA that functions as an electron transfer site, and an unusual tetranuclear copper sulfide cluster active site, where N2O binds and is reduced. Two forms of this tetranuclear site have been structurally characterized. One, known as CuZ*, has a mu4 sulfide ligand bridging all four coppers and a solvent derived ligand on an open edge (the CuI-CuIV edge) where N2O is proposed to bind. The other form of the cluster, known as CuZ, has an additional mu2 sulfur ligand bridging the CuI-CuIV edge. Raman spectroscopic analysis and computationa modelling of Cu site structure and mechanism, binding and interaction, overview. Protonation state of the mu2 sulfur ligand on the CuI-CuIV edge in 1-hole and 2-hole CuZ) [Johnston 2015]
Inhibitors (-) in Paracoccus pantotrophus: O2 (inactivation is faster in the crude extract than solutions of the purified enzyme, acceleration takes place if the enzyme is turning over) [Rasmussen 2002]; Acetylene [Berks 1993]; KCN [Berks 1993]; NaN3 [Berks 1993]
Ki in Paracoccus pantotrophus: 0.000025 mM for KCN [Berks 1993]; 0.00064 mM for NaN3 [Berks 1993]; 0.035 mM for Acetylene [Berks 1993]
Specific activity in Paracoccus pantotrophus: 1.6 µmol/min/mg (anaerobic form pre-reduced with ascorbate) [Rasmussen 2002]; 2.6 µmol/min/mg (anaerobic form pre-oxidized with ferricyanide) [Rasmussen 2002]; 2.8 µmol/min/mg (anaerobic form pre-reduced with dithionite) [Rasmussen 2002]; 8.5 µmol/min/mg (aerobic form pre-oxidized with ferricyanide) [Rasmussen 2002]; 8.8 µmol/min/mg (aerobic form pre-reduced with dithionite) [Rasmussen 2002]; 6.9 µmol/min/mg [Rasmussen 2000]; 1 µmol/min/mg (ascorbate-reduced phenanzine methosulphate electrode assay) [Berks 1993]; 2.6 µmol/min/mg [Berks 1993]; 3.3 µmol/min/mg (photoreduced methyl viologen spectrophotometric assay) [Berks 1993]; 3.7 µmol/min/mg (dithionite-reduced methyl viologen electrode assay) [Berks 1993]
Localisation in Paracoccus pantotrophus: periplasm [Rasmussen 2005]
Subunits in Paracoccus pantotrophus: homodimer (2 * 73000, SDS-PAGE) [Berks 1993]; homodimer (2 * 66281, ESI mass spectrometry) [Berks 1993]; homodimer (2 * 65000, X-ray crystallography) [Rasmussen 2005]; the enzyme contains an unusual mixed valence copper, Cu(I)/Cu(II), dimer centre, coherent Raman detected electron spin resonance spectroscopy structure analysis of the CuA site in nitrous oxide reductase, overview [Bingham 2007]
Molecular weight in Paracoccus pantotrophus: 66281 Da (2 * 66281, ESI mass spectrometry) [Berks 1993]; 73000 Da (2 * 73000, SDS-PAGE) [Berks 1993]; 115000 Da (gel filtration) [Berks 1993]; 65000 Da (2 * 65000, X-ray crystallography) [Rasmussen 2005]
pH optimum in Paracoccus pantotrophus: 8 (above pH 8 with reduced methyl viologen) [Berks 1993]
Stability in Paracoccus pantotrophus: an enzyme concentration of at least 0.01 mg per ml is necessary to avoid loss of activity due to dilution [Berks 1993]
Purification in Paracoccus pantotrophus: of anaerobically grown cells [Berks 1993]
Application in Paracoccus pantotrophus: degradation (plays a critical enviromental role in preventing release into the atmosphere of the potent greenhouse gas nitrous oxide) [Rasmussen 2000]
Names used in Paracoccus pantotrophus: N2OR [Rasmussen 2005]; nitrous oxide reductase [Rasmussen 2005, Bingham 2007, Johnston 2015]; PpN2OR [Johnston 2015]

Protein in Marinobacter nauticus: studied in [Prudencio 2000, Brown 2000, Bonin 1989, DellAcqua 2012, Carreira 2020]; Q19Q69 [Ghosh 2007, Johnston 2017]
Reaction and mechanism in Marinobacter nauticus: nitrogen + H2O + 2 ferricytochrome c = nitrous oxide + 2 ferrocytochrome c + 2 H+ (spectroscopic definition of the CuZ* intermediate in turnover of nitrous oxide reductase and molecular insight into the catalytic mechanism. The nature of N2O binding and reduction, specifies a molecular mechanism in which N2O coordinates in a mu-1,3 fashion to the fully reduced state, with hydrogen bonding from Lys397, and two electrons are transferred from the fully reduced mu4S2-bridged tetranuclear copper cluster to N2O via a single Cu atom to accomplish N-O bond cleavage) [Johnston 2017]
Natural substrates and products in Marinobacter nauticus: nitrous oxide + reduced acceptor -> nitrogen + H2O + acceptor [Prudencio 2000, Brown 2000, Bonin 1989]; nitrous oxide + 2 reduced cytochrome c -> nitrogen + H2O + 2 cytochrome c [Johnston 2017]; nitrous oxide + 2 ferrocytochrome c + 2 H+ -> nitrogen + H2O + 2 ferricytochrome c [Carreira 2020]
Substrates and products in Marinobacter nauticus: the purple form of enzyme, in which the copper centre is in the oxidized [2Cu2+:2Cu+] redox state, is redox active, although it is still catalytically non-competent, as its specific activity is lower than that of the activated fully reduced enzyme and comparable with that of the enzyme with the copper centre in either the [1Cu2+:3Cu+] redox state or in the redox inactive state [DellAcqua 2012]; N2O + reduced methyl viologen -> N2 + H2O + oxidized methyl viologen [DellAcqua 2012]; nitrous oxide + 2 reduced methyl viologen -> nitrogen + H2O + 2 methyl viologen [Johnston 2017]
Cofactors in Marinobacter nauticus: cytochrome c [Johnston 2017]
Metals and ions in Marinobacter nauticus: Cu (six copper atoms per monomer arranged in two centers named CuA and CuZ, 10.7 atoms per dimer) [Prudencio 2000]; Cu2+ (a copper enzyme, two copper centers, CuA and CuB, binding structure, detailed analysis of the pH effect at the CuZ site, e.g. using spectroscopic and computational methods, overview) [Ghosh 2007]; Cu (two copper binding sites. The Cu4S active site is ligated by 7 His residues and contains three copper atoms (designated CuI, CuII, and CuIV) that share a plane with the mu4 sulfide ligand and with a solvent-derived ligand that bridges the CuI?CuIV edge, while the fourth copper (CuIII) bound to the mu4S2- is oriented out of this plane. Spectroscopic definition of the resting state of the Cu4S cluster, CuZ* intermediate, in turnover of nitrous oxide. CuZ°, an intermediate form of the Cu4S active site of nitrous oxide reductase (N2OR) is observed in single turnover of fully reduced N2OR with N2O, geometric and electronic structure, overview. CuZ° is a 1-hole (i.e. 3CuICuII) state with spin density delocalized evenly over CuI and CuIV. CuZ° has a terminal hydroxide ligand coordinated to CuIV, stabilized by a hydrogen bond to a nearby lysine residue. CuZ° can be reduced via electron transfer from CuA using a physiologically relevant reductant. Computational modelling of the Cu4S active site built from the atomic coordinates of the crystal structure of PdN2OR, PDB ID 1FWX at 1.6 A resolution, The model includes the active site core (Cu4S), the edge hydroxide, seven ligating histidines, and the second sphere residues Lys397 and Glu435. Spectrocopic Cu binding structure analysis, overview. reduction of CuZ° via electron transfer from CuA in turnover with cytrochrome c552 is faster than the decay of CuZ° to the inactive resting 1-hole CuZ* state of the Cu4S cluster, indicating that N2O reduction by the Cu4S active site of N2OR bypasses the resting 1-hole CuZ* state, which is not reduced by physiologically relevant reductants, instead, the 1-hole CuZ° intermediate is the relevant 1-hole oxidized state of the Cu4S cluster during turnover) [Johnston 2017]; Cu2+ (enzyme isolated from cells grown at pH 6.5 has its catalytic center mainly as CuZ(4Cu1S), while that from cells grown at pH 7.5 or 8.5 has it as CuZ(4Cu2S)) [Carreira 2020]
Inhibitors (-) in Marinobacter nauticus: O2 (complete inactivation at 0.25 mg/l, no activity restorage after return to anaerobic conditions) [Bonin 1989]
KM in Marinobacter nauticus: steady-state kinetics, kinetics of reduction of CuZ° versus 1-hole CuZ* [Johnston 2017]
Specific activity in Marinobacter nauticus: 23 µmol/min/mg (blue-coloured form) [Prudencio 2000]; 55 µmol/min/mg (purple coloured form) [Prudencio 2000]; 0.4 µmol/min/mg (fully oxidized enzyme isolated from aerobic growth conditions, pH 7.6, temperature not specified in the publication) [DellAcqua 2012]; 1.1 µmol/min/mg (fully oxidized enzyme isolated from aanerobic growth conditions, pH 7.6, temperature not specified in the publication) [DellAcqua 2012]; 88 µmol/min/mg (fully reduced enzyme isolated from aerobic growth conditions, pH 7.6, temperature not specified in the publication) [DellAcqua 2012]; 92.4 µmol/min/mg (fully reduced enzyme isolated from aerobic growth conditions, pH 7.6, temperature not specified in the publication) [DellAcqua 2012]
Localisation in Marinobacter nauticus: periplasm (soluble) [Brown 2000]
Source tissue in Marinobacter nauticus: culture-condition:nitrate-grown cell [Johnston 2017]
Post-translational modification in Marinobacter nauticus: the purple form of enzyme, in which the copper centre is in the oxidized [2Cu2+:2Cu+] redox state, is redox active, although it is still catalytically non-competent, as its specific activity is lower than that of the activated fully reduced enzyme and comparable with that of the enzyme with the copper centre in either the [1Cu2+:3Cu+] redox state or in the redox inactive state [DellAcqua 2012]
Subunits in Marinobacter nauticus: homodimer (2 * 65000, SDS-PAGE) [Prudencio 2000]; homodimer (2 * 65373, ESI mass spectrometry) [Prudencio 2000]; homodimer (2 * ?, each monomer is composed of two domains, a C-terminal cupredoxin domain carrying a dinuclear electron entry site CuA, an N-terminal seven-bladed propeller domain with the active center CuZ) [Brown 2000]; x * 66000, SDS-PAGE [Carreira 2020]
Molecular weight in Marinobacter nauticus: 65000 Da (2 * 65000, SDS-PAGE) [Prudencio 2000]; 65373 Da (2 * 65373, ESI mass spectrometry) [Prudencio 2000]; 120000 Da (gel filtration) [Prudencio 2000]
pH optimum in Marinobacter nauticus: 7.6-8 (assay at) [Johnston 2017]
Temperature optimum in Marinobacter nauticus: 25 °C (assay at) [Ghosh 2007]; 22 °C (assay at room temperature) [Johnston 2017]
Crystal structure in Marinobacter nauticus: 2.4 A resolution, preliminary study [Prudencio 2000]; 2.4 A resolution [Brown 2000]
Purification in Marinobacter nauticus: two forms a purple and a blue form [Prudencio 2000]; isolation of the enzyme in the purple form, in which the copper centre is in the oxidized [2Cu2+:2Cu+] redox state and is redox active. Isolation of this form in the presence of oxygen from a microaerobic culture in the presence of nitrate and also from a strictly anaerobic culture [DellAcqua 2012]; native enzyme is a three-step procedure [Johnston 2017]

References:
[Haltia 2003] Haltia, T.; Brown, K.; Tegoni, M.; Gambillau, C.; Saraste, M.; Mattila, K.; Djinovic-Carugo, K. The crystal structure of nitrous oxide reductase from Paracoccus denitrificans at 1.6 A resolution (2003), Biochem. J., 369, 77-88.
[Rasmussen 2002] Rasmussen, T.; Berks, B.C.; Butt, J.N.; Thomson, A.J. Multiple forms of the catalytic centre, Cuz, in the enzyme nitrous oxide reductase from Paracoccus pantotrophus (2002), Biochem. J., 364, 807-815.
[Rasmussen 2000] Rasmussen, T.; Berks, B.C.; Sanders-Loehr, J.; Dooley, D.M.; Zumft, W.G.; Thomson, A.J. The catalytic center in nitrous oxide reductase, CuZ, is a copper-sulfide cluster (2000), Biochemistry, 39, 12753-12756.
[Prudencio 2000] Prudencio, M.; Pereira, A.S.; Tavares, P.; Besson, S.; Cabrito, I.; Brown, K.; Samyn, B.; Devreese, B.; Van Beeumen, J.; Rusnak, F.; Fauque, G.; Moura, J.J.G.; Tegoni, M.; Cambillau, C.; Moura, I. Purification, Characterization, and Preliminary Crystallographic Study of Copper-Containing Nitrous Oxide Reductase from Pseudomonas nautica 617 (2000), Biochemistry, 39, 3899-3907.
[Brown 2000] Brown, K.; Tegoni, M.; Prudencio, M.; Pereira, A.S.; Besson, S.; Moura, J.J.; Moura, I.; Cambillau, C. A novel type of catalytic copper cluster in nitrous oxide reductase (2000), Nat. Struct. Biol., 7, 191-195.
[Berks 1993] Berks, B.C.; Baratta, D.; Richardson, D.J.; Ferguson, S.J. Purification and characterization of a nitrous oxide reductase from Thiosphaera pantotropha. Implications for the mechanism of aerobic nitrous oxide reduction (1993), Eur. J. Biochem., 212, 467-476.
[Hulse 1990] Hulse, C.L.; Averill, B.A. Isolation of a high specific activity pink, monomeric nitrous oxide reductase from Achromobacter cycloclastes (1990), Biochem. Biophys. Res. Commun., 166, 729-735.
[Bonin 1989] Bonin, P.; Gilewicz, M.; Bertrand, J.C. Effects of oxygen on each step of denitrification on Pseudomonas nautica (1989), Can. J. Microbiol., 35, 1061-1064.
[Snyder 1987] Snyder, S.W.; Hollocher, T.G. Purification and some characteristics of nitrous oxide reductase from Paracoccus denitrificans (1987), J. Biol. Chem., 262, 6515-6525.
[Kucera 1984] Kucera, I.; Boublikova, P.; Dadak, V. Amperometric assay of activity and pH-optimum of N2O-reductase of Paracoccus denitrificans (1984), Collect. Czech. Chem. Commun., 49, 2709-2712.
[Snyder 1984] Snyder, S.W.; Hollocher, T.C. Nitrous oxide reductase and the 120,000 MW copper protein of N2-producing denitrifying bacteria are different entities (1984), Biochem. Biophys. Res. Commun., 119, 588-592.
[Kristjansson 1981] Kristjansson, J.K.; Hollocher, T.C. Partial purification and characterization of nitrous oxide reductase from Paracoccus denitrificans (1981), Curr. Microbiol., 6, 247-251.
[Kristjansson 1980] Kristjansson, J.K.; Hollocher, T.C. First practical assay for soluble nitrous oxide reductase of denitrifying bacteria and a partial kinetic characterization (1980), J. Biol. Chem., 255, 704-707.
[Chan 2004] Chan, J.M.; Bollinger, J.A.; Grewell, C.L.; Dooley, D.M. Reductively activated nitrous oxide reductase reacts directly with Substrate (2004), J. Am. Chem. Soc., 126, 3030-3031.
[Mattila 2005] Mattila, K.; Haltia, T. How does nitrous oxide reductase interact with its electron donors?--A docking study (2005), Proteins, 59, 708-722.
[Henry 2006] Henry, S.; Bru, D.; Stres, B.; Hallet, S.; Philippot, L. Quantitative detection of the nosZ gene, encoding nitrous oxide reductase, and comparison of the abundances of 16S rRNA, narG, nirK, and nosZ genes in soils (2006), Appl. Environ. Microbiol., 72, 5181-5189.
[Taubner 2006] Taubner, L.M.; McGuirl, M.A.; Dooley, D.M.; Copie, V. Structural studies of Apo NosL, an accessory protein of the nitrous oxide reductase system: insights from structural homology with MerB, a mercury resistance protein (2006), Biochemistry, 45, 12240-12252.
[Rasmussen 2005] Rasmussen, T.; Brittain, T.; Berks, B.C.; Watmough, N.J.; Thomson, A.J. Formation of a cytochrome c-nitrous oxide reductase complex is obligatory for N2O reduction by Paracoccus pantotrophus (2005), Dalton Trans., 2005, 3501-3506.
[Wunsch 2005] Wunsch, P.; Koerner, H.; Neese, F.; van Spanning, R.J.; Kroneck, P.M.; Zumft, W.G. NosX function connects to nitrous oxide (N2O) reduction by affecting the Cu(Z) center of NosZ and its activity in vivo (2005), FEBS Lett., 579, 4605-4609.
[Paraskevopoulos 2006] Paraskevopoulos, K.; Antonyuk, S.V.; Sawers, R.G.; Eady, R.R.; Hasnain, S.S. Insight into catalysis of nitrous oxide reductase from high-resolution structures of resting and inhibitor-bound enzyme from Achromobacter cycloclastes (2006), J. Mol. Biol., 362, 55-65.
[Fujita 2007a] Fujita, K.; Dooley, D.M. Insights into the mechanism of N2O reduction by reductively activated N2O reductase from kinetics and spectroscopic studies of pH effects (2007), Inorg. Chem., 46, 613-615.
[Ghosh 2007] Ghosh, S.; Gorelsky, S.I.; George, S.D.; Chan, J.M.; Cabrito, I.; Dooley, D.M.; Moura, J.J.; Moura, I.; Solomon, E.I. Spectroscopic, computational, and kinetic studies of the mu4-sulfide-bridged tetranuclear CuZ cluster in N2O reductase: pH effect on the edge ligand and its contribution to reactivity (2007), J. Am. Chem. Soc., 129, 3955-3965.
[Fujita 2007b] Fujita, K.; Chan, J.M.; Bollinger, J.A.; Alvarez, M.L.; Dooley, D.M. Anaerobic purification, characterization and preliminary mechanistic study of recombinant nitrous oxide reductase from Achromobacter cycloclastes (2007), J. Inorg. Biochem., 101, 1836-1844.
[Bingham 2007] Bingham, S.J.; Rasmussen, T.; Farrar, J.; Wolverson, D.; Thomson, A.J. Magnetic circular dichroism anisotropy of the CuA centre of nitrous oxide reductase from coherent Raman detected electron spin resonance spectroscopy (2007), Mol. Phys., 105, 2169-2176.
[Savelieff 2008] Savelieff, M.G.; Wilson, T.D.; Elias, Y.; Nilges, M.J.; Garner, D.K.; Lu, Y. Experimental evidence for a link among cupredoxins: red, blue, and purple copper transformations in nitrous oxide reductase (2008), Proc. Natl. Acad. Sci. USA, 105, 7919-7924.
[Ertem 2012] Ertem, M.Z.; Cramer, C.J.; Himo, F.; Siegbahn, P.E. N-O bond cleavage mechanism(s) in nitrous oxide reductase (2012), J. Biol. Inorg. Chem., 17, 687-698.
[Fujita 2012] Fujita, K.; Hirasawa-Fujita, M.; Brown, D.E.; Obara, Y.; Ijima, F.; Kohzuma, T.; Dooley, D.M. Direct electron transfer from pseudoazurin to nitrous oxide reductase in catalytic N2O reduction (2012), J. Inorg. Biochem., 115, 163-173.
[DellAcqua 2012] DellAcqua, S.; Pauleta, S.; Moura, J.; Moura, I. Biochemical characterization of the purple form of Marinobacter hydrocarbonoclasticus nitrous oxide reductase (2012), Philos. Trans. R. Soc. Lond. B Biol. Sci., 367, 1204-1212.
[Johnston 2015] Johnston, E.M.; DellAcqua, S.; Pauleta, S.R.; Moura, I.; Solomon, E.I. Protonation state of the Cu4S2 CuZ site in nitrous oxide reductase redox dependence and insight into reactivity (2015), Chem. Sci., 6, 5670-5679 .
[Qu 2016] Qu, Z.; Bakken, L.R.; Molstad, L.; Frostegard, A.; Bergaust, L.L. Transcriptional and metabolic regulation of denitrification in Paracoccus denitrificans allows low but significant activity of nitrous oxide reductase under oxic conditions (2016), Environ. Microbiol., 18, 2951-2963 .
[Johnston 2017] Johnston, E.M.; Carreira, C.; DellAcqua, S.; Dey, S.G.; Pauleta, S.R.; Moura, I.; Solomon, E.I. Spectroscopic definition of the CuZ* intermediate in turnover of nitrous oxide reductase and molecular insight into the catalytic mechanism (2017), J. Am. Chem. Soc., 139, 4462-4476 .
[Carreira 2020] Carreira, C.; Nunes, R.F.; Mestre, O.; Moura, I.; Pauleta, S.R. The effect of pH on Marinobacter hydrocarbonoclasticus denitrification pathway and nitrous oxide reductase (2020), J. Biol. Inorg. Chem., 25, 927-940 .
[Carreira 2017] Carreira, C.; Pauleta, S.R.; Moura, I. The catalytic cycle of nitrous oxide reductase - The enzyme that catalyzes the last step of denitrification (2017), J. Inorg. Biochem., 177, 423-434 .
[Pauleta 2020] Pauleta, S.R.; Carepo, M.S.P.; Moura, I. The tetranuclear copper-sulfide center of nitrous oxide reductase (2020), Met. Ions Life Sci., 20, 139-164 .